1,4-dimethoxy-2-naphthoic acid
Mus musculus, Comparative Toxicogenomics Database, MeSH C110414

Interactions in context:
- [1,4-dimethoxy-2-naphthoic acid binds to and results in increased activity of AHR protein] which results in increased expression of CYP1B1 mRNA (PMID 27837168)
